Automatic matches of the figure's words to Homo sapiens gene names (unchecked): CD4, CD6, CDK2, CDK4, CDK6, MYC

Caption: Interaction between the generation of the senescence-associated secretory phenotype (SASP), immunosenescence, and cancer progression. The production of SASP is regulated by various signaling pathways and molecules, including the activation of DNA damage response pathways that trigger the p53 and p16 signaling cascades. Upon DNA damage response activation, p53 upregulates the expression of p21, which inhibits the binding of CDK2 to Cyclin E, blocking the G1/S transition in the cell cycle. Meanwhile, p16 inhibits the activity of CDK4/6 and Cyclin D, preventing the phosphorylation of Rb, maintaining the inactivation of E2F transcription factors, leading to cell cycle arrest and promoting SASP secretion. The generation of SASP is closely linked to various senescence-inducing factors, including replicative senescence (triggered by telomere shortening and replication stress), therapy-induced senescence (such as chemotherapy, radiotherapy, and immunotherapy), and oncogene-induced senescence (such as gene mutations and MYC overexpression). Immunosenescence further exacerbates SASP production, for instance, by recruiting myeloid-derived suppressor cells and suppressing T cell functions, creating a self-reinforcing feedback loop. At the same time, SASP not only amplifies senescence-inducing factors such as RS, TIS, and OIS, but also leads to more severe cellular damage and changes in the microenvironment. In cancer, SASP promotes tumor initiation, treatment resistance, and metastasis formation by remodeling the tumor microenvironment. Moreover, cancer itself further aggravates senescence-inducing factors by worsening the microenvironment and increasing cellular damage, creating a malignant cycle that promotes disease progression and amplifies the association between SASP, senescence, and cancer
Paper: Immunoregulatory mechanisms in the aging microenvironment: Targeting the senescence-associated secretory phenotype for cancer immunotherapy. Haojun Wang, et al. Acta Pharm Sin B. 2025 Sep;15(9). PMC12491696, F1
Pathway figure: Interaction between the generation of the senescence-associated secretory phenotype (SASP), immunosenescence, and cancer progression
